# HMG-I(Y)-NF(kappa)B-p50 complex

Organism: Rattus norvegicus
Source: CORUM
Purification: electrophoretic mobility shift assay
Reference: PMID 10085153

Subunits (2):
- Hmga1 (high mobility group AT-hook 1): High mobility group protein HMG-I/HMG-Y
- Nfkb1 (nuclear factor kappa B subunit 1): Nuclear factor NF-kappa-B p50 subunit

Synonyms: HMG-I(Y)-p50 complex
Functions: regulation of transcription, DNA-templated
